Organism: Streptococcus mutans serotype c (strain ATCC 700610 / UA159)

Member: Glycerol-3-phosphate dehydrogenase [NAD(P)+], gene gpsA (SMU_323), UniProt Q93D83, EC 1.1.1.94
  dihydroxyacetone phosphate + NADH + H(+) => sn-glycerol 3-phosphate + NAD(+) [RHEA:11092]
  dihydroxyacetone phosphate + NADPH + H(+) => sn-glycerol 3-phosphate + NADP(+) [RHEA:11096]
  Location: Cytoplasm
  Evidence for the pathway: by sequence model

Pathway: glycerophospholipid metabolism (membrane lipid metabolism) in Streptococcus mutans serotype c (strain ATCC 700610 / UA159).
